calcium/calmodulin-dependent protein kinase II beta subunit
Class: enzyme
Family: CAMK2 family
Genes: human CAMK2B; mouse Camk2b; rat Camk2b

Ligands:
1. staurosporine (inhibitor, inhibition; pIC50 10.0; human; PMID 19397322)